Organism: Rhizobium meliloti (strain 1021) (Ensifer meliloti) (Sinorhizobium meliloti)

Sub-pathway: D-glyceraldehyde 3-phosphate and pyruvate from D-galactonate
Step 2 of 3: Probable 2-dehydro-3-deoxygalactonokinase DgoK1, gene dgoK1 (R00825), UniProt Q92RN7, EC 2.7.1.58
  2-dehydro-3-deoxy-D-galactonate + ATP = 2-dehydro-3-deoxy-6-phospho-D-galactonate + ADP + H(+) [RHEA:16525]
  Function: Involved in the degradation of galactose via the DeLey-Doudoroff pathway.
Step 3 of 3: Probable 2-dehydro-3-deoxy-6-phosphogalactonate aldolase, gene dgoA (R00824), UniProt Q92RN8, EC 4.1.2.21
  2-dehydro-3-deoxy-6-phospho-D-galactonate = D-glyceraldehyde 3-phosphate + pyruvate [RHEA:24464]
  Function: Involved in the degradation of galactose via the DeLey-Doudoroff pathway. Catalyzes the reversible, stereospecific retro-aldol cleavage of 2-keto-3-deoxy-6-phosphogalactonate (KDPGal) to pyruvate and D-glyceraldehyde-3-phosphate.

Pathway: D-galactonate degradation (carbohydrate acid metabolism) in Rhizobium meliloti (strain 1021) (Ensifer meliloti) (Sinorhizobium meliloti).
